Pathway figure: Activated NF‐KB signalling pathway in OA‐FLS inflammation
Paper: The emerging role of fibroblast‐like synoviocytes‐mediated synovitis in osteoarthritis: An update. Dafei Han, et al. J Cell Mol Med. 2020 Sep;24(17):9518-9532. PMC7520283, F3
Candidate Homo sapiens genes, from OCR of the figure and alias matching: IL1B, VCAM1, TF, ICAM1

Caption: Activated NF‐κB signalling pathway in OA‐FLS inflammation. CTGF promoted the generation of IL‐6 in human OA‐FLS through the ανβ5 integrin, ASK1, p38/JNK and AP‐1/NF‐kB signal transduction pathways. CTGF‐induced IL‐β in human OA‐FLS through αvβ3/ανβ5 integrins, ROS, and ASK1, p38/JNK, and NF‐κB signal transduction pathways, which attenuated by berberine, an anti‐inflammatory isoquinoline alkaloid separated from the Chinese herb Rhizoma coptidis (Huang Lian). CTGF enhanced MCP‐1 production in human OA‐FLS through the ανβ5 integrin, FAK, MEK, ERK and NF‐κB/AP‐1 signalling pathway. FSLT1 elevated TNF‐α, IL‐1β and IL‐6 generation in human OA‐FLS via activated NF‐κB signalling pathway. FSLT1 increased OA‐FLS proliferation by down‐regulating p53 and p21. Moreover, p21 was reported to block the elevated IL‐6 and MMPs, participated in the development of OA. WY‐14643, an agonist of PPAR‐α, decreased LPS‐induced NO, PGE2, inflammatory mediators (VCAM‐1, ICAM‐1, ET‐1 and TF), and pro‐inflammatory cytokines (IL‐6, IL‐1β, TNF‐α and MCP‐1) production in human OA‐FLS by suppressing LPS‐mediated NF‐κB activation and IkB phosphorylation. p53, a tumour‐suppressor protein. p21, a cyclin‐dependent kinase inhibitor
